3,4-methylenedioxy-beta-nitrostyrene
Mus musculus, Comparative Toxicogenomics Database, MeSH C514815

Interactions in context:
- 3,4-methylenedioxy-beta-nitrostyrene inhibits the reaction [Vitamin A results in increased expression of HOXA1] (PMID 26820057)

Effects on cell and tissue processes:
- 3,4-methylenedioxy-beta-nitrostyrene inhibits the reaction [Vitamin A results in increased positive regulation of retinoic acid receptor signaling pathway], in Embryo, Mammalian, Fibroblasts, Cell Line (PMID 26820057)
